Pyridoxal 5'-phosphate biosynthesis in Staphylococcus saprophyticus subsp. saprophyticus (strain ATCC 15305 / DSM 20229 / NCIMB 8711 / NCTC 7292 / S-41)

Class: Cofactor biosynthesis

Member: Pyridoxal 5'-phosphate synthase subunit PdxS, gene pdxS (SSP2237), UniProt Q49V28, EC 4.3.3.6
  aldehydo-D-ribose 5-phosphate + D-glyceraldehyde 3-phosphate + L-glutamine = pyridoxal 5'-phosphate + L-glutamate + phosphate + 3 H2O + H(+) [RHEA:31507]
  Evidence for the pathway: by sequence model
Member: Pyridoxal 5'-phosphate synthase subunit PdxT, gene pdxT (SSP2236), UniProt Q49V29, EC 4.3.3.6, 3.5.1.2
  aldehydo-D-ribose 5-phosphate + D-glyceraldehyde 3-phosphate + L-glutamine = pyridoxal 5'-phosphate + L-glutamate + phosphate + 3 H2O + H(+) [RHEA:31507]
  L-glutamine + H2O = L-glutamate + NH4(+) [RHEA:15889]
  Evidence for the pathway: by sequence model
